Pathway figure: Amino acid-related metabolism pathway analysis
Paper: Differential Metabolomic Analysis of Liver Tissues from Rat Models of Parenteral Nutrition-Associated Liver Disease. Songlin Wan, et al. Biomed Res Int. 2020;2020:9156359. PMC7115143, F4

Caption: Amino acid-related metabolism pathway analysis. The red and blue colors depict amino acids showing a significant increase and decrease, respectively, in the PN group.
